# Jatrophone
KEGG compound C09120

Properties
Formula: C20H24O3
Exact mass: 312.1725
Mol weight: 312.40

Classification
Phytochemical compounds > Terpenoids > Diterpenoids (C20) > Mesotricyclic diterpenoids

Cross-references
CAS: 29444-03-9
PubChem: 11312
KNApSAcK: C00003446
NIKKAJI: J17.243J
